AP2σ Mutations Impair Calcium-Sensing Receptor Trafficking and Signaling, and Show an Endosomal Pathway to Spatially Direct G-Protein Selectivity
AP2σ Mutations Impair Calcium-Sensing Receptor Trafficking and Signaling, and Show an Endosomal Pathway to Spatially Direct G-Protein Selectivity. Caroline M. Gorvin, et al. Cell Rep. 2018 Jan 23;22(4):1054-1066. PMC5792449

Candidate Homo sapiens genes, from OCR of the figure and alias matching: MAPK12, MAPK11, MAPK1, MAPK3, MAPK8, MAPK9, MAPK10, MAPK13, CA2, MAPK14, NMUR1, CASR, CAMP
